MNXR165538: hydrogenobyrinic acid a,c-diamide synthase (glutamine-hydrolyzing)

Reaction: 2 H(+) + 2 ADP + hydrogenobyrinate a,c-diamide + 2 L-glutamate + 2 phosphate = 2 L-glutamine + 2 ATP + hydrogenobyrinate + 2 H2O
Mass and charge balanced.
Compounds:
- H(+) (MNXM1; mnx:PROTON), H, charge 1, SMILES [H+]
- ADP (MNXM40333; chebi:456216), C10H12N5O10P2, charge -3, SMILES NC1=NC=NC2=C1N=CN2[C@@H]1O[C@H](COP(=O)([O-])OP(=O)([O-])[O-])[C@@H](O)[C@H]1O
- hydrogenobyrinate a,c-diamide (MNXM726057; chebi:77874), C45H60N6O12, charge -2, SMILES C/C1=C2/[NH+]=C(/C=C3\[NH+]=C(/C(C)=C4\N[C@@](C)([C@@H]5[NH+]=C1[C@](C)(CCC(=O)[O-])[C@H]5CC(=O)[O-])[C@@](C)(CC(N)=O)[C@@H]4CCC(=O)[O-])[C@@](C)(CC(N)=O)[C@@H]3CCC(=O)[O-])C(C)(C)[C@@H]2CCC(=O)[O-]
- L-glutamate (MNXM741173; chebi:29985), C5H8NO4, charge -1, SMILES [NH3+][C@@H](CCC(=O)[O-])C(=O)[O-]
- phosphate (MNXM9; chebi:43474), HO4P, charge -2, SMILES [H]OP(=O)([O-])[O-]
- L-glutamine (MNXM37; chebi:58359), C5H10N2O3, charge 0, SMILES NC(=O)CC[C@H]([NH3+])C(=O)[O-]
- ATP (MNXM3; chebi:30616), C10H12N5O13P3, charge -4, SMILES NC1=NC=NC2=C1N=CN2[C@@H]1O[C@H](COP(=O)([O-])OP(=O)([O-])OP(=O)([O-])[O-])[C@@H](O)[C@H]1O
- hydrogenobyrinate (MNXM727803; chebi:77873), C45H56N4O14, charge -4, SMILES C/C1=C2/[NH+]=C(/C=C3\[NH+]=C(/C(C)=C4\N[C@@](C)([C@@H]5[NH+]=C1[C@](C)(CCC(=O)[O-])[C@H]5CC(=O)[O-])[C@@](C)(CC(=O)[O-])[C@@H]4CCC(=O)[O-])[C@@](C)(CC(=O)[O-])[C@@H]3CCC(=O)[O-])C(C)(C)[C@@H]2CCC(=O)[O-]
- H2O (WATER; mnx:WATER), H2O, charge 0, SMILES [H]O[H]
EC numbers: 6.3.5.9 (hydrogenobyrinic acid a,c-diamide synthase (glutamine-hydrolyzing))

The same reaction in each source database:
- Rhea 12544: hydrogenobyrinate + 2 L-glutamine + 2 ATP + 2 H2O = hydrogenobyrinate a,c-diamide + 2 L-glutamate + 2 ADP + 2 phosphate + 2 H(+)
- SABIO-RK 4835: 2 ATP + 2 H2O + 2 L-Glutamine + Hydrogenobyrinate = 2 ADP + 2 Phosphate + 2 L-Glutamate + Hydrogenobyrinate a,c diamide
